Curated chemical-gene interactions, Comparative Toxicogenomics Database
Organism: Rattus norvegicus

The compound deficiency results in increased expression of mRNA:
- Cebpb (PMID 16856317)

The compound deficiency results in increased expression of protein:
- Cebpb (PMID 16856317)

Interactions in context:
- the compound inhibits the reaction [Arsenic Trioxide results in decreased activity of CAT protein] (PMID 34062077)
- the compound inhibits the reaction [Lipopolysaccharides results in decreased expression of CAT protein] (PMID 26360969)
- the compound inhibits the reaction [Lipopolysaccharides results in decreased activity of GPX1 protein] (PMID 26360969)
- the compound inhibits the reaction [Lipopolysaccharides results in decreased activity of GSR protein] (PMID 26360969)
- the compound inhibits the reaction [Arsenic Trioxide results in increased expression of MAP1LC3A mRNA] (PMID 34062077)
- the compound inhibits the reaction [Lipopolysaccharides results in increased activity of MPO protein] (PMID 26360969)
- the compound inhibits the reaction [Lipopolysaccharides results in increased expression of NOS2 mRNA] (PMID 26360969)
- Acids promotes the reaction [SLC52A3 protein results in increased transport of the compound] (PMID 19122205)
- Amiloride inhibits the reaction [SLC52A3 protein results in increased transport of the compound] (PMID 19122205)
- Flavin-Adenine Dinucleotide inhibits the reaction [SLC52A3 protein results in increased transport of the compound] (PMID 19122205)
- Flavin Mononucleotide inhibits the reaction [SLC52A3 protein results in increased transport of the compound] (PMID 19122205)
- lumiflavin inhibits the reaction [SLC52A3 protein results in increased transport of the compound] (PMID 19122205)
- SLC52A3 protein results in increased transport of the compound (PMID 19122205)

Effects on cell and tissue processes:
- the compound inhibits the reaction [Arsenic Trioxide results in increased autophagosome assembly], in Testis (PMID 34062077)
- the compound inhibits the reaction [[Arsenic Trioxide results in increased detection of oxidative stress] which results in increased abundance of Malondialdehyde], in Testis (PMID 34062077)
- the compound inhibits the reaction [Lipopolysaccharides results in decreased glutathione biosynthetic process], in Lung (PMID 26360969)
- the compound inhibits the reaction [Arsenic Trioxide results in decreased glutathione peroxidase activity], in Testis (PMID 34062077)
- [Cisplatin affects regulation of metabolic process] which results in decreased abundance of the compound, in Kidney (PMID 31926187)
- [colistinmethanesulfonic acid affects riboflavin metabolic process] which results in decreased abundance of the compound, in Kidney (PMID 35189178)
- [colistinmethanesulfonic acid affects riboflavin metabolic process] which results in decreased abundance of the compound, in Liver (PMID 35189178)
- [Indomethacin affects riboflavin metabolic process] which results in decreased abundance of the compound, in Liver (PMID 36868495)
- [Indomethacin affects riboflavin metabolic process] which results in decreased abundance of the compound, in Urine (PMID 36868495)
- [paclobutrazol affects riboflavin metabolic process] which results in decreased abundance of the compound, in Urine (PMID 35298131)
- the compound inhibits the reaction [Arsenic Trioxide results in decreased spermatogenesis], in Semen, Spermatozoa (PMID 34062077)
- the compound inhibits the reaction [Arsenic Trioxide results in decreased spermatogenesis], in Testis, Spermatogonia (PMID 34062077)
- the compound inhibits the reaction [Arsenic Trioxide results in decreased spermatogenesis], in Testis, Spermatocytes (PMID 34062077)
- the compound inhibits the reaction [Arsenic Trioxide results in decreased spermatogenesis], in Testis, Spermatids (PMID 34062077)
- the compound inhibits the reaction [Arsenic Trioxide results in decreased spermatogenesis], in Testis, Sertoli Cells (PMID 34062077)
- the compound inhibits the reaction [Arsenic Trioxide results in decreased spermatogenesis], in Testis, Leydig Cells (PMID 34062077)
- the compound inhibits the reaction [Arsenic Trioxide results in decreased sperm motility], in Semen (PMID 34062077)
- the compound inhibits the reaction [Arsenic Trioxide results in decreased superoxide dismutase activity], in Testis (PMID 34062077)

Compound: Riboflavin (MeSH D012256)
